Export of cell wall components

Organism: Bacillus subtilis 168
Source: SubtiWiki functional category

Genes and their functions:
- tagG (BSU_35710): Biosynthesis of teichoic acid
   product: ABC transporter for teichoic acid translocation (permease)
   localization: cell membrane (according to UniProt)
   essential: yes
- tagH (BSU_35700): Biosynthesis of teichoic acid
   product: ABC transporter for teichoic acid translocation (ATP-binding protein)
   EC: 3.6.3.40
   reaction: ATP + H2O + teichoic acid(Side 1) => ADP + phosphate + teichoic acid(Side 2) (according to UniProt)
   localization: membrane associated (via tagG) [PMID 10092453]
   essential: yes

Parent categories: Cellular processes > Transporters > ABC transporters > Exporters
